Organism: Homo sapiens
Source: UniProt tissue, tissue

Members (5):
ADAMTSL3, EGLN1, KCNK1, SLC27A6, SRI

Category: Cardiac myocytes